Pathway figure: Autophagy pathway in podocyte
Paper: Podocyte Autophagy in Homeostasis and Disease. Qisheng Lin, et al. J Clin Med. 2021 Mar;10(6):1184. PMC7998595, F1
Text mining of the figure suggests these Homo sapiens genes: ATG13, FOXO1, ULK1, FOXO3, CAMKK2, SQSTM1, ATG16L1, ATG5, TSC2, ATG12, BECN1, MTOR, TFEB, JMY, BCL2, WHAMM

Caption: Regulation of autophagy pathway in podocyte. AMP-activated protein kinase (AMPK) signaling, mammalian target of rapamycin (mTOR) signaling, sirtuins (SIRT) signaling, mitogen-activated protein kinases (MAPK) signaling, inflammatory pathways, and actin cytoskeleton pathway participate in podocyte autophagy; p: Phosphorylation; Ac: Acetylation.
